TP53AIP1: innate immunity interactions
Curated in InnateDB. Organism: Homo sapiens.

TP53AIP1 interacts with TP73 (physical association; TP53AIP1 dna). chromatin immunoprecipitation assay, epithelial cell, osteosarcoma cell line, PMID 15175157